MTOR-AS1 (Homo sapiens): relations recorded in Comparative Toxicogenomics Database

MTOR-AS1 is affected by Lactic Acid [PMID 30851411].